NDUFV3 (Homo sapiens): relations recorded in Comparative Toxicogenomics Database

NDUFV3 is affected by 2-palmitoylglycerol [PMID 37199045]; 4,4'-sulfonyldiphenol [PMID 31601247]; 5-fluorouracil [PMID 34151400]; Aflatoxin B2 alpha [PMID 30157460]; Arsenic [PMID 31864032]; FR900359 [PMID 37730182]; all-trans-retinoic acid [PMID 33167477]; azoxystrobin [PMID 33512557]; cannabidiol [PMID 27714895]; cisplatin [PMID 27392435]; copper(II) sulfate [PMID 19549813]; coumarin [PMID 35688186]; deguelin [PMID 33512557]; deoxynivalenol [PMID 33890134]; fulvestrant [PMID 31601247]; lead(0) [PMID 19921347]; lipopolysaccharide [PMID 31059760]; methyl methanesulfonate [PMID 23649840]; niclosamide [PMID 22576131]; paracetamol [PMID 21420995, 22230336, 25704631, 31059760, 33387578]; pyrimidifen [PMID 33512557]; rotenone [PMID 29955902, 33512557]; sunitinib [PMID 31533062]; valproic acid [PMID 21427059, 23179753].